Candidate Homo sapiens genes, from OCR of the figure and alias matching: BTC, IGF1, ERBB2, IGF1R, PDK1, CTNNB1, APC, EZH2, TSC2, TSC1, MDM2, FOXO1, TCF7L2, RHEB, PDX1, CCND2, CCND1, CDK4

Caption: Binding of PDGF, GLP-1, IGF-1 and BTC to their respective receptors serves an important role in β-cell proliferation. The Wnt pathway regulates GSK3β to inhibit the phosphorylation of β-catenin and thus regulate the expression of Tcf7L2 and Cyclin D1-2, cMyc and cdk4, which ultimately modulates proliferation. PDGF binds to PDGFR and then activates the ERK1/2 pathway, increasing the expression of EZH2. IGF-1 binds to IGF-1R, and BTC binding to ErbB1 and ErbB2 also activates the IRS/PI3K pathway. GLP-1 binds to GLP-1R to activate cAMP-PKA, and it also acts via ADAM proteins to trigger the secretion of BTC that acts upon ErbB1/2. Circles of the same color represent signals within the same pathway. Red and black lines indicate inhibition and promotion, respectively. PDGF, platelet-derived growth factor; PDGFR, platelet-derived growth factor receptor; GLP-1, glucagon like peptide 1; GLP-1R, glucagon like peptide 1 receptor; IGF-1, insulin-like growth factor 1; IGF-1R, insulin-like growth factor 1 receptor; BTC, β-catenin; Dsh, disheveled; GSK3β, glycogen synthase kinase-3β; APC, adenomatous polyposis colis; cdk, cyclin-dependent kinase; PK, protein kinase; MEK, mitogen-activated protein kinase kinase; EZH2, enhancer of zeste homolog 2; EGFR, epidermal growth factor receptor; IRS, insulin receptor substrate; PI3K, phosphoinositide 3-kinase; PDK1, phosphoinositide-dependent kinase 1; TSC1/2, tuberous sclerosis complex 1/2; Rheb, Ras homolog enriched in brain; mTORC, mechanistic target of rapamycin complex; 4E-BP, eukaryotic translation initiation factor 4E-binding protein 1; S6K1, ribosomal S6 kinase 1; MDM2, mouse double minute 2 homolog; FOXO1, forkhead box protein O1; Pdx1, pancreatic and duodenal homeobox 1; P, phosphorylated.
Paper: Cellular signaling pathways regulating β-cell proliferation as a promising therapeutic target in the treatment of diabetes. Wen-Juan Jiang, et al. Exp Ther Med. 2018 Oct;16(4):3275-3285. PMC6143874, F1
Pathway figure: Binding of PDGF, GLP-1, IGF-1 and BTC to their respective receptors serves an important role in Beta-cell proliferation
